ZMYND19 (zinc finger, MYND-type containing 19)
Signalling relations curated in SPIKE. Organism: Homo sapiens.

- Interacts with: TNNT1 (IP) [PMID 16189514]; SMYD3 [PMID 12208518]; C16orf82 (Y2H) [PMID 16189514]; KCTD13 (IP) [PMID 16189514]; HACL1 (Y2H) [PMID 16189514, 17145710]